Organism: Homo sapiens

Complexes listed under this subunit:
- [this subunit] x4 [PDB; PDB:3vpm, PDB:3vpo, PDB:3olj, PDB:3vpn]
- HT_DM_Cluster225: TULP1, TULP2, TULP3, COL8A2, [this subunit], TUB, COL10A1, COLEC12, SCARA3, RRM2B, EDA, BSN [Compleat; PMID 22036573]

Subunit: RRM2